Frizzled;GPCR
Organism: Homo sapiens
Source: Surfaceome, subclasses

Members (11):
- FZD1, FZD10, FZD2, FZD3, FZD4, FZD5, FZD6, FZD7, FZD8, FZD9, SMO